5-benzylacyclouridine
Mus musculus, Comparative Toxicogenomics Database, MeSH C034753

Interactions in context:
- 5-benzylacyclouridine inhibits the reaction [[TNF protein results in increased activity of UPP1 protein] which results in increased susceptibility to doxifluridine] (PMID 16397116)
